zic2b (ZFIN:ZDB-GENE-030219-92)
GO-CAM causal activity model. Organism: Danio rerio.

Annotated activities:
- zic2b acts causally upstream of or within embryonic viscerocranium morphogenesis [mutant phenotype: PMID 23665173]
- zic2b acts causally upstream of or within regulation of retinoic acid receptor signaling pathway [genetic interaction: PMID 23937294]
- zic2b acts causally upstream of or within neural crest cell development [mutant phenotype: PMID 23665173]
- zic2b acts causally upstream of or within hindbrain development [genetic interaction: PMID 23937294]